Pathway figure: Therapeutic Potential and Mechanisms of Novel Simple O-Substituted Isoflavones against Cerebral Ischemia Reperfusion
Paper: Therapeutic Potential and Mechanisms of Novel Simple O-Substituted Isoflavones against Cerebral Ischemia Reperfusion. Shu-Er Yang, et al. Int J Mol Sci. 2022 Sep;23(18):10394. PMC9498989, F4
Candidate Mus musculus genes, from OCR of the figure and alias matching: oh, Soa, Aga, Och

Caption: Proposed metabolic pathway of novel simple O-substituted isoflavones ((A) daidzin, daidzein, genistin, genistein, biochanin A, and formononetin; (B) glycitin and glycitein). O-DMA, O-desmethylangolensin.
